(-)-secoisolariciresinol:NAD+ oxidoreductase
KEGG reaction R10129

Equation
Secoisolariciresinol + 2 NAD+ <=> Matairesinol + 2 NADH + 2 H+

Compounds
* NAD+ (C00003, C21H28N7O14P2)
* NADH (C00004, C21H29N7O14P2)
* H+ (C00080, H)
* Matairesinol (C10682, C20H22O6)
* Secoisolariciresinol (C18167, C20H26O6)

Substrate-product pairs
* NAD+ / NADH (RC00001)
* Matairesinol / Secoisolariciresinol (RC03052)

Pathways
* Biosynthesis of various plant secondary metabolites (map00999)
* Metabolic pathways (map01100)
* Biosynthesis of secondary metabolites (map01110)

Modules
* Podophyllotoxin biosynthesis, coniferyl alcohol => podophyllotoxin (M00902)

Enzymes
* secoisolariciresinol dehydrogenase (EC 1.1.1.331)

Orthologs
* secoisolariciresinol dehydrogenase (SDH, K19650)

Comment
* multi-step reaction
* intermediate (cyclic hemiacetal)

Cross-references
* RHEA: 33890
